Biosynthesis of epilancin K7 in Staphylococcus epidermidis

Organism: Staphylococcus epidermidis (NCBI taxon 1282)
Biosynthetic class: ribosomal, RiPP (RiPP type Lanthipeptide)
Locus: U20348.1
Annotation: completeness unknown, quality questionable.

Compounds
epilancin K7

Genes, in cluster order
elkT (AAA79235.1; 95 aa, - strand): translocator
elkA (AAA79236.1; 55 aa, + strand): lantibiotic epilancin K7
elkP (AAA79237.1; 130 aa, + strand): leader peptidase. predicted role: biosynthetic, additional; domains Peptidase_S8

References: PMID 7607233